MNXR169188: reaction in the MetaNetX namespace

Reaction: CMP + a ganglioside GD1alpha + H(+) = CMP-N-acetyl-beta-neuraminate + a ganglioside GM1b
Mass and charge balanced.

The same reaction in each source database:
- Rhea 48316: a ganglioside GM1b + CMP-N-acetyl-beta-neuraminate = a ganglioside GD1alpha + CMP + H(+)
